Reaction: dATP (MNXM286) [side 1] + dUDP (MNXM572) [side 2] = dATP (MNXM286) [side 2] + dUDP (MNXM572) [side 1]
Mass and charge balanced. Transport between compartments.
Compounds:
- dATP (MNXM286; chebi:61404), C10H12N5O12P3, charge -4, SMILES NC1=NC=NC2=C1N=CN2[C@H]1C[C@H](O)[C@@H](COP(=O)([O-])OP(=O)([O-])OP(=O)([O-])[O-])O1
- dUDP (MNXM572; chebi:60471), C9H11N2O11P2, charge -3, SMILES O=C1C=CN([C@H]2C[C@H](O)[C@@H](COP(=O)([O-])OP(=O)([O-])[O-])O2)C(=O)N1

The same reaction in each source database:
- BiGG: DUDP C9H11N2O11P2 [cytosol] + DATP C10H12N5O12P3 [mitochondrion] = DATP C10H12N5O12P3 [cytosol] + DUDP C9H11N2O11P2 [mitochondrion]
- VMH: dATP [cytosol] + dUDP [mitochondrion] => dATP [mitochondrion] + dUDP [cytosol]

Names: DATP transport via dUDP antiport

Source identifiers: BiGG DNDPt4m, VMH DNDPt4m
MetaNetX MNXR97663
